acdh-6, Protein ACDH-6 (Caenorhabditis elegans)
===============================================

Lipid-related gene in the LIPID MAPS Proteome Database (LMP008749). Gene ID 182112. UniProt P34275.

Synonyms: CELE_C02D5.1
EC Number: 1.3.8.4;
Catalytic Activity: Isovaleryl-CoA + electron-transfer flavoprotein = 3-methylcrotonyl-CoA + reduced electron-transfer flavoprotein.
Cofactor: Name=FAD; Xref=ChEBI:CHEBI:57692;
Pathway: Amino-acid degradation; L-leucine degradation; (S)-3- hydroxy-3-methylglutaryl-CoA from 3-isovaleryl-CoA: step 1/3.
Similarity: Belongs to the acyl-CoA dehydrogenase family
Similarity: Belongs to the acyl-CoA dehydrogenase family. {ECO:0000305}.
Subunit: Homotetramer
Subunit: Homotetramer. {ECO:0000250}.
GO function: acyl-CoA dehydrogenase activity (IEA); flavin adenine dinucleotide binding (IEA)
GO process: leucine catabolic process (IEA)
Domains: Acyl-CoA dehydrogenase, conserved site; Acyl-CoA dehydrogenase/oxidase C-terminal; Acyl-CoA dehydrogenase/oxidase, N-terminal; Acyl-CoA dehydrogenase/oxidase, N-terminal and middle domain; Acyl-CoA oxidase/dehydrogenase, central domain